Relations of Homo sapiens dodecan-1-ol in HumanCyc, through Pathway Commons
These relations were computed from reaction records, so a cited paper may support only one of the underlying steps.

dodecan-1-ol is used to produce coenzyme A(4-).
dodecan-1-ol reacts with icosanoyl-CoA(4-).